SUCLA2 (succinate-CoA ligase, ADP-forming, beta subunit)
Signalling relations curated in SPIKE. Organism: Homo sapiens.

Interacts with: ALAS2 (IP) [PMID 16189514]